cyclohexyl carbamic acid 3'-carbamoylbiphenyl-3-yl ester
Mus musculus, Comparative Toxicogenomics Database, MeSH C500528

Cyclohexyl carbamic acid 3'-carbamoylbiphenyl-3-yl ester results in increased phosphorylation of protein:
- Mapk1, Mapk3 (PMID 27543109)
- Akt1 (PMID 25933444)

Cyclohexyl carbamic acid 3'-carbamoylbiphenyl-3-yl ester results in increased expression of mRNA:
- Cebpa, Fabp4, Pparg (PMID 27659731)

Cyclohexyl carbamic acid 3'-carbamoylbiphenyl-3-yl ester results in decreased activity of protein:
- Faah (PMID 16100529)

Cyclohexyl carbamic acid 3'-carbamoylbiphenyl-3-yl ester results in decreased expression of protein:
- Htr2a (PMID 20600638)

Interactions in context:
- 6-methyl-2-(phenylethynyl)pyridine inhibits the reaction [[cyclohexyl carbamic acid 3'-carbamoylbiphenyl-3-yl ester co-treated with Glutamic Acid] results in increased phosphorylation of AKT1 protein] (PMID 27543109)
- AM 251 inhibits the reaction [[cyclohexyl carbamic acid 3'-carbamoylbiphenyl-3-yl ester co-treated with Glutamic Acid] results in increased phosphorylation of AKT1 protein] (PMID 27543109)
- CNR1 protein affects the reaction [cyclohexyl carbamic acid 3'-carbamoylbiphenyl-3-yl ester results in increased phosphorylation of AKT1 protein] (PMID 27543109)
- [Cocaine co-treated with cyclohexyl carbamic acid 3'-carbamoylbiphenyl-3-yl ester] results in increased phosphorylation of AKT1 protein (PMID 25933444)
- [cyclohexyl carbamic acid 3'-carbamoylbiphenyl-3-yl ester co-treated with Glutamic Acid] results in increased phosphorylation of AKT1 protein (PMID 27543109)
- GRM5 protein affects the reaction [[cyclohexyl carbamic acid 3'-carbamoylbiphenyl-3-yl ester co-treated with Glutamic Acid] results in increased phosphorylation of AKT1 protein] (PMID 27543109)
- GRM5 protein affects the reaction [cyclohexyl carbamic acid 3'-carbamoylbiphenyl-3-yl ester results in increased phosphorylation of AKT1 protein] (PMID 27543109)
- cyclohexyl carbamic acid 3'-carbamoylbiphenyl-3-yl ester inhibits the reaction [Cisplatin results in increased cleavage of CASP3 protein] (PMID 31256211)
- cyclohexyl carbamic acid 3'-carbamoylbiphenyl-3-yl ester inhibits the reaction [Cisplatin results in increased cleavage of CASP9 protein] (PMID 31256211)
- cyclohexyl carbamic acid 3'-carbamoylbiphenyl-3-yl ester affects the reaction [Lipopolysaccharides results in increased expression of CCL2 mRNA] (PMID 31121907)
- CNR1 protein affects the reaction [cyclohexyl carbamic acid 3'-carbamoylbiphenyl-3-yl ester results in increased phosphorylation of MAPK1 protein] (PMID 27543109)
- CNR1 protein affects the reaction [cyclohexyl carbamic acid 3'-carbamoylbiphenyl-3-yl ester results in increased phosphorylation of MAPK3 protein] (PMID 27543109)
- CNR1 protein affects the susceptibility to cyclohexyl carbamic acid 3'-carbamoylbiphenyl-3-yl ester (PMID 27543109)
- cyclohexyl carbamic acid 3'-carbamoylbiphenyl-3-yl ester inhibits the reaction [Cisplatin results in increased expression of DDIT3 protein] (PMID 31256211)
- [cyclohexyl carbamic acid 3'-carbamoylbiphenyl-3-yl ester results in decreased activity of FAAH protein] which results in decreased metabolism of anandamide (PMID 31121907)
- cyclohexyl carbamic acid 3'-carbamoylbiphenyl-3-yl ester inhibits the reaction [Cocaine results in increased expression of FOS protein] (PMID 25933444)
- cyclohexyl carbamic acid 3'-carbamoylbiphenyl-3-yl ester inhibits the reaction [1-Methyl-4-phenyl-1,2,3,6-tetrahydropyridine results in increased expression of GRIN1 protein] (PMID 28092019)
- GRM5 protein affects the reaction [[cyclohexyl carbamic acid 3'-carbamoylbiphenyl-3-yl ester co-treated with Glutamic Acid] results in increased phosphorylation of MAPK1 protein] (PMID 27543109)
- GRM5 protein affects the reaction [[cyclohexyl carbamic acid 3'-carbamoylbiphenyl-3-yl ester co-treated with Glutamic Acid] results in increased phosphorylation of MAPK3 protein] (PMID 27543109)
- GRM5 protein affects the reaction [cyclohexyl carbamic acid 3'-carbamoylbiphenyl-3-yl ester results in increased phosphorylation of MAPK1 protein] (PMID 27543109)
- GRM5 protein affects the reaction [cyclohexyl carbamic acid 3'-carbamoylbiphenyl-3-yl ester results in increased phosphorylation of MAPK3 protein] (PMID 27543109)
- GRM5 protein affects the susceptibility to cyclohexyl carbamic acid 3'-carbamoylbiphenyl-3-yl ester (PMID 27543109)
- cyclohexyl carbamic acid 3'-carbamoylbiphenyl-3-yl ester inhibits the reaction [Ketanserin binds to HTR2A protein] (PMID 20600638)
- cyclohexyl carbamic acid 3'-carbamoylbiphenyl-3-yl ester inhibits the reaction [Lipopolysaccharides results in increased expression of IL1B mRNA] (PMID 31121907)
- cyclohexyl carbamic acid 3'-carbamoylbiphenyl-3-yl ester inhibits the reaction [Lipopolysaccharides results in increased expression of IL6 mRNA] (PMID 31121907)
- 6-methyl-2-(phenylethynyl)pyridine inhibits the reaction [[cyclohexyl carbamic acid 3'-carbamoylbiphenyl-3-yl ester co-treated with Glutamic Acid] results in increased phosphorylation of MAPK1 protein] (PMID 27543109)
- AM 251 inhibits the reaction [[cyclohexyl carbamic acid 3'-carbamoylbiphenyl-3-yl ester co-treated with Glutamic Acid] results in increased phosphorylation of MAPK1 protein] (PMID 27543109)
- [Cocaine co-treated with cyclohexyl carbamic acid 3'-carbamoylbiphenyl-3-yl ester] results in increased phosphorylation of MAPK1 protein (PMID 25933444)
- [cyclohexyl carbamic acid 3'-carbamoylbiphenyl-3-yl ester co-treated with Glutamic Acid] results in increased phosphorylation of MAPK1 protein (PMID 27543109)
- 6-methyl-2-(phenylethynyl)pyridine inhibits the reaction [[cyclohexyl carbamic acid 3'-carbamoylbiphenyl-3-yl ester co-treated with Glutamic Acid] results in increased phosphorylation of MAPK3 protein] (PMID 27543109)
- AM 251 inhibits the reaction [[cyclohexyl carbamic acid 3'-carbamoylbiphenyl-3-yl ester co-treated with Glutamic Acid] results in increased phosphorylation of MAPK3 protein] (PMID 27543109)
- [Cocaine co-treated with cyclohexyl carbamic acid 3'-carbamoylbiphenyl-3-yl ester] results in increased phosphorylation of MAPK3 protein (PMID 25933444)
- [cyclohexyl carbamic acid 3'-carbamoylbiphenyl-3-yl ester co-treated with Glutamic Acid] results in increased phosphorylation of MAPK3 protein (PMID 27543109)
- cyclohexyl carbamic acid 3'-carbamoylbiphenyl-3-yl ester inhibits the reaction [Lipopolysaccharides results in increased expression of NOS2 mRNA] (PMID 31121907)
- cyclohexyl carbamic acid 3'-carbamoylbiphenyl-3-yl ester inhibits the reaction [Cisplatin results in increased cleavage of PARP1 protein] (PMID 31256211)
- PIK3CG protein affects the susceptibility to cyclohexyl carbamic acid 3'-carbamoylbiphenyl-3-yl ester (PMID 27543109)
- cyclohexyl carbamic acid 3'-carbamoylbiphenyl-3-yl ester affects the reaction [Lipopolysaccharides results in increased expression of PTGES2 mRNA] (PMID 31121907)
- cyclohexyl carbamic acid 3'-carbamoylbiphenyl-3-yl ester inhibits the reaction [Lipopolysaccharides results in increased expression of PTGS2 protein] (PMID 31121907)
- cyclohexyl carbamic acid 3'-carbamoylbiphenyl-3-yl ester inhibits the reaction [1-Methyl-4-phenyl-1,2,3,6-tetrahydropyridine results in decreased expression of TH protein] (PMID 28092019)
- cyclohexyl carbamic acid 3'-carbamoylbiphenyl-3-yl ester inhibits the reaction [Cisplatin results in increased phosphorylation of TRP53 protein] (PMID 31256211)

Effects on cell and tissue processes:
- 2-(2-amino-3-methoxyphenyl)-4H-1-benzopyran-4-one inhibits the reaction [cyclohexyl carbamic acid 3'-carbamoylbiphenyl-3-yl ester inhibits the reaction [Glutamic Acid results in increased cell death]], in Embryo, Mammalian, Corpus Striatum, Neurons, Cells, Cultured (PMID 27543109)
- 2-(4-morpholinyl)-8-phenyl-4H-1-benzopyran-4-one inhibits the reaction [cyclohexyl carbamic acid 3'-carbamoylbiphenyl-3-yl ester inhibits the reaction [Cocaine results in increased cell death]], in Hippocampus, Cells, Cultured (PMID 25933444)
- 2-(4-morpholinyl)-8-phenyl-4H-1-benzopyran-4-one inhibits the reaction [cyclohexyl carbamic acid 3'-carbamoylbiphenyl-3-yl ester inhibits the reaction [Glutamic Acid results in increased cell death]], in Embryo, Mammalian, Corpus Striatum, Neurons, Cells, Cultured (PMID 27543109)
- 6-methyl-2-(phenylethynyl)pyridine inhibits the reaction [cyclohexyl carbamic acid 3'-carbamoylbiphenyl-3-yl ester inhibits the reaction [Glutamic Acid results in increased cell death]], in Embryo, Mammalian, Corpus Striatum, Neurons, Cells, Cultured (PMID 27543109)
- AM 251 inhibits the reaction [cyclohexyl carbamic acid 3'-carbamoylbiphenyl-3-yl ester inhibits the reaction [Cocaine results in increased cell death]], in Hippocampus, Cells, Cultured (PMID 25933444)
- AM 251 inhibits the reaction [cyclohexyl carbamic acid 3'-carbamoylbiphenyl-3-yl ester inhibits the reaction [Glutamic Acid results in increased cell death]], in Embryo, Mammalian, Corpus Striatum, Neurons, Cells, Cultured (PMID 27543109)
- CNR1 protein affects the reaction [cyclohexyl carbamic acid 3'-carbamoylbiphenyl-3-yl ester inhibits the reaction [Glutamic Acid results in increased cell death]], in Embryo, Mammalian, Corpus Striatum, Neurons, Cells, Cultured (PMID 27543109)
- [CNR1 protein affects the susceptibility to cyclohexyl carbamic acid 3'-carbamoylbiphenyl-3-yl ester] which affects cell death, in Embryo, Mammalian, Corpus Striatum, Neurons, Cells, Cultured (PMID 27543109)
- cyclohexyl carbamic acid 3'-carbamoylbiphenyl-3-yl ester inhibits the reaction [Cocaine results in increased cell death], in CA1 Region, Hippocampal (PMID 25933444)
- cyclohexyl carbamic acid 3'-carbamoylbiphenyl-3-yl ester inhibits the reaction [Cocaine results in increased cell death], in Hippocampus, Dentate Gyrus (PMID 25933444)
- cyclohexyl carbamic acid 3'-carbamoylbiphenyl-3-yl ester inhibits the reaction [Cocaine results in increased cell death], in Hippocampus, Cells, Cultured (PMID 25933444)
- cyclohexyl carbamic acid 3'-carbamoylbiphenyl-3-yl ester inhibits the reaction [Glutamic Acid results in increased cell death], in Embryo, Mammalian, Corpus Striatum, Neurons, Cells, Cultured (PMID 27543109)
- GRM5 protein affects the reaction [cyclohexyl carbamic acid 3'-carbamoylbiphenyl-3-yl ester inhibits the reaction [Glutamic Acid results in increased cell death]], in Embryo, Mammalian, Corpus Striatum, Neurons, Cells, Cultured (PMID 27543109)
- [GRM5 protein affects the susceptibility to cyclohexyl carbamic acid 3'-carbamoylbiphenyl-3-yl ester] which affects cell death, in Embryo, Mammalian, Corpus Striatum, Neurons, Cells, Cultured (PMID 27543109)
- JZL 184 inhibits the reaction [cyclohexyl carbamic acid 3'-carbamoylbiphenyl-3-yl ester inhibits the reaction [Glutamic Acid results in increased cell death]], in Embryo, Mammalian, Corpus Striatum, Neurons, Cells, Cultured (PMID 27543109)
- PIK3CG protein affects the reaction [cyclohexyl carbamic acid 3'-carbamoylbiphenyl-3-yl ester inhibits the reaction [Glutamic Acid results in increased cell death]], in Embryo, Mammalian, Corpus Striatum, Neurons, Cells, Cultured (PMID 27543109)
- [PIK3CG protein affects the susceptibility to cyclohexyl carbamic acid 3'-carbamoylbiphenyl-3-yl ester] which affects cell death, in Embryo, Mammalian, Corpus Striatum, Neurons, Cells, Cultured (PMID 27543109)
- cyclohexyl carbamic acid 3'-carbamoylbiphenyl-3-yl ester inhibits the reaction [[1-Methyl-4-phenyl-1,2,3,6-tetrahydropyridine affects dopamine metabolic process] which results in decreased abundance of Dopamine], in Corpus Striatum (PMID 28092019)
- cyclohexyl carbamic acid 3'-carbamoylbiphenyl-3-yl ester inhibits the reaction [[1-Methyl-4-phenyl-1,2,3,6-tetrahydropyridine affects dopamine metabolic process] which results in decreased abundance of Dopamine], in Substantia Nigra (PMID 28092019)
- cyclohexyl carbamic acid 3'-carbamoylbiphenyl-3-yl ester inhibits the reaction [LEP protein inhibits the reaction [Dietary Fats results in increased feeding behavior]] (PMID 29967158)
- cyclohexyl carbamic acid 3'-carbamoylbiphenyl-3-yl ester inhibits the reaction [[1-Methyl-4-phenyl-1,2,3,6-tetrahydropyridine affects lipid catabolic process] which results in increased abundance of Thiobarbituric Acid Reactive Substances], in Corpus Striatum (PMID 28092019)
- cyclohexyl carbamic acid 3'-carbamoylbiphenyl-3-yl ester inhibits the reaction [1-Methyl-4-phenyl-1,2,3,6-tetrahydropyridine results in decreased locomotion involved in locomotory behavior] (PMID 28092019)
- cyclohexyl carbamic acid 3'-carbamoylbiphenyl-3-yl ester results in increased positive regulation of fat cell differentiation, in 3T3-L1 Cells (PMID 27659731)
- Arachidonic Acid inhibits the reaction [cyclohexyl carbamic acid 3'-carbamoylbiphenyl-3-yl ester inhibits the reaction [[Lipopolysaccharides affects prostaglandin secretion] which results in increased secretion of Dinoprostone]], in Microglia, Cell Line (PMID 31121907)
- cyclohexyl carbamic acid 3'-carbamoylbiphenyl-3-yl ester inhibits the reaction [[Lipopolysaccharides affects prostaglandin secretion] which results in increased secretion of Dinoprostone], in Microglia, Cell Line (PMID 31121907)
- cyclohexyl carbamic acid 3'-carbamoylbiphenyl-3-yl ester inhibits the reaction [1-Methyl-4-phenyl-1,2,3,6-tetrahydropyridine results in increased protein oxidation], in Corpus Striatum (PMID 28092019)
- cyclohexyl carbamic acid 3'-carbamoylbiphenyl-3-yl ester inhibits the reaction [1-Methyl-4-phenyl-1,2,3,6-tetrahydropyridine results in increased protein oxidation], in Substantia Nigra (PMID 28092019)
